Regulation of lipid metabolism in glioblastoma and the therapeutic drug targets
PMC3804348

Candidate Homo sapiens genes, from OCR of the figure and alias matching: IDO1, LDLR, FAS, ABCA1, MTOR
